Reactions with no subsystem in Aspergillus nidulans (part 3 of 3)
Subsystem of David2008 - Genome-scale metabolic network of Aspergillus nidulans (iHD666) (BioModels MODEL1507180016), a genome-scale metabolic model of Aspergillus nidulans. It holds 1205 reactions.

752. AN0579.2
   IPPP <=> DMPP  (cell)

753. AN8012.2a
   DMPP + IPPP => GPP + PPi  (cell)

754. AN8012.2b
   GPP + IPPP => FPP + PPi  (cell)

755. AN3376.2
   2 FPP + NADPH => NADP + SQL  (cell)

756. AN7751.2
   NADP + O2 + SQL => NADPH + S23E  (cell)

757. AN8260.2
   S23E => LNST  (cell)

758. AN1901.2
   FADH2m + LNST + O2 => FADm + IGST  (cell)

759. AN6752.2/AN7111.2/AN5646.2b
   ATP + C160 + 8 COA + 8 FADm + 8 NAD => 8 ACCOA + AMP + 8 FADH2m + 8 NADH + PPi  (cell)

760. AN5703.2
   FADH2m + Qm => FADm + QH2m  (cell)

761. AN6752.2/AN7111.2/AN5646.2c
   ATP + C180 + 9 COA + 9 FADm + 9 NAD => 9 ACCOA + AMP + 9 FADH2m + 9 NADH + PPi  (cell)

762. AN8283.2
   FADH2m + LNST + O2 => FADm + IGST  (cell)

763. AN4094.2
   IGST + NADPH => DMZYMST + NADP  (cell)

764. AN8907.2a
   DMZYMST + 3 O2 => IMZYMST  (cell)

765. AN7575.2a
   IMZYMST => CO2 + IIMZYMST  (cell)

766. AN5585.2a
   IIMZYMST + NADPH => MZYMST + NADP  (cell)

767. AN8907.2b
   MZYMST + 3 O2 => IZYMST  (cell)

768. AN7575.2b
   IZYMST => CO2 + IIZYMST  (cell)

769. AN5585.2b
   IIZYMST + NADPH => NADP + ZYMST  (cell)

770. AN7146.2
   SAM + ZYMST => FEST + SAH  (cell)

771. AN0451.2
   FEST => EPST  (cell)

772. AN6506.2
   EPST + NADPH + O2 => ERTROL + NADP  (cell)

773. AN4042.2
   ERTROL + NADPH + O2 => ERTEOL + NADP  (cell)

774. AN5184.2b
   ERTEOL + NADPH => ERGOST + NADP  (cell)

775. AN2684.2b
   ERTEOL + NADPH => ERGOST + NADP  (cell)

776. AN3638.2
   EPST + NADPH + O2 => ERTROL + NADP  (cell)

777. AN8440.2b
   IZYMST => CO2 + IIZYMST  (cell)

778. AN6973.2b
   MZYMST + 3 O2 => IZYMST  (cell)

779. AN9275.2b
   MZYMST + 3 O2 => IZYMST  (cell)

780. AN8440.2a
   IMZYMST => CO2 + IIMZYMST  (cell)

781. AN6973.2a
   DMZYMST + 3 O2 => IMZYMST  (cell)

782. AN9275.2a
   DMZYMST + 3 O2 => IMZYMST  (cell)

783. AN5184.2a
   IGST + NADPH => DMZYMST + NADP  (cell)

784. AN2684.2a
   IGST + NADPH => DMZYMST + NADP  (cell)

785. AN9218.2
   FADH2m + LNST + O2 => FADm + IGST  (cell)

786. AN8249.2
   S23E => LNST  (cell)

787. AN3829.2a
   NAD + SUCCSAL => NADH + SUCC  (cell)

788. AN0079.2a
   NAD + SUCCSAL => NADH + SUCC  (cell)

789. AN7315.2a
   NAD + SUCCSAL => NADH + SUCC  (cell)

790. AN4820.2a
   NAD + SUCCSAL => NADH + SUCC  (cell)

791. AN1585.2a
   NAD + SUCCSAL => NADH + SUCC  (cell)

792. AN3829.2b
   NADP + SUCCSAL => NADPH + SUCC  (cell)

793. AN0079.2b
   NADP + SUCCSAL => NADPH + SUCC  (cell)

794. AN7315.2b
   NADP + SUCCSAL => NADPH + SUCC  (cell)

795. AN4820.2b
   NADP + SUCCSAL => NADPH + SUCC  (cell)

796. AN1585.2b
   NADP + SUCCSAL => NADPH + SUCC  (cell)

797. AN3073.2
   ASPm + ATPm + TRNAm => AMPm + ASPTRNAm + PPIm  (cell)

798. AN2968.2b
   PPIm => 2 PIm  (cell)

799. AN0395.2b
   PPIm => 2 PIm  (cell)

800. AN7479.2a
   ASPm + ATPm + TRNAm => AMPm + ASPTRNAm + PPIm  (cell)

801. AN4550.2a
   ASPm + ATPm + TRNAm => AMPm + ASPTRNAm + PPIm  (cell)

802. AN8317.2
   2 FERIm + LACm => 2 FEROm + PYRm  (cell)

803. AN7500.2/AN1094.2/AN5307.2
   NADH + Qm => NAD + QH2m  (cell)

804. AN1063.2
   NADH + Qm => NAD + QH2m  (cell)

805. AN5457.2b
   NADPH + Qm => NADP + QH2m  (cell)

806. AN0318.2/AN4859.2/AN8219.2/AN1628.2
   ATPm + 3.88 H+ PO mit => ADPm + 3.88 H+_PO + PIm  (cell)

807. AN5743.2/AN7664.2/AN6642.2/AN1628.2/AN5088.2/AN2827.2/AN1189.2/AN8399.2/AN4920.2/AN8941.2/AN0318.2
   ATPm + 3.88 H+ PO mit + K => ADPm + 3.88 H+_PO + Km + PIm  (cell)

808. AN7464.2
   ATPm + Ca + 3.88 H+ PO mit => ADPm + Cam + 3.88 H+_PO + PIm  (cell)

809. AN1733.2b
   NADm + P5Cm => GLUm + NADHm  (cell)

810. AN9279.2b
   NADm + P5Cm => GLUm + NADHm  (cell)

811. AN6025.2b
   NADm + P5Cm => GLUm + NADHm  (cell)

812. AN1198.2a
   GLYm + NADm + THFm => CO2 + METTHFm + NADHm + NH3  (cell)

813. AN5835.2
   SERm + THFm <=> GLYm + METTHFm  (cell)

814. AN8654.2a
   GLYm + NADm + THFm => CO2 + METTHFm + NADHm + NH3  (cell)

815. AN1731.2
   NADm + PROm => NADHm + P5Cm  (cell)

816. NON_ENZ_5
   GLUGSALm <=> P5Cm  (cell)

817. AN0554.2h
   GABALm + NADm => GABAm + NADHm  (cell)

818. AN1689.2i
   GABALm + NADm => GABAm + NADHm  (cell)

819. AN4126.2h
   GABALm + NADm => GABAm + NADHm  (cell)

820. AN6933.2d
   OAm => CO2m + PYRm  (cell)

821. AN6168.2d
   OAm => CO2m + PYRm  (cell)

822. AN1913.2b
   ATPm + LTRNAm + LYSm => AMPm + LLTRNAm + PPIm  (cell)

823. AN0428.2b
   ATPm + LTRNAm + LYSm => AMPm + LLTRNAm + PPIm  (cell)

824. AN6488.2
   ATPm + TRNAm + TRPm => AMPm + PPIm + TRPTRNAm  (cell)

825. 2.7.8.7
   COA => ACP + PAP  (cell)

826. AN6943.2
   ATP + G => 3PG + ADP  (cell)

827. AN0942.2
   LAOL + NAD <=> LXUL + NADH  (cell)

828. AN7590.2a
   LXUL + NADPH <=> NADP + XOL  (cell)

829. AN8113.2a
   LXUL + NADPH <=> NADP + XOL  (cell)

830. AN8819.2a
   LXUL + NADPH <=> NADP + XOL  (cell)

831. AN9064.2a
   NADH + XUL <=> NAD + XOL  (cell)

832. AN0423.2c
   NADH + XUL <=> NAD + XOL  (cell)

833. AN2666.2a
   NADH + XUL <=> NAD + XOL  (cell)

834. AN9064.2e
   NADPH + XYL <=> NADP + XOL  (cell)

835. AN0423.2g
   NADPH + XYL <=> NADP + XOL  (cell)

836. AN2666.2e
   NADPH + XYL <=> NADP + XOL  (cell)

837. Pcm_Xylitol
   XOLe <=> XOL  (cell)

838. AN4336.2
   LAOL + NAD <=> LXUL + NADH  (cell)

839. AN8552.2
   LAOL + NAD <=> LXUL + NADH  (cell)

840. AN8977.2b
   GLCN15LAC => GLCNT  (cell)

841. Pcm_D-Gluconate
   GLCNTe <=> GLCNT  (cell)

842. AN7388.2a
   2 H2O2 => O2  (cell)

843. AN8637.2a
   2 H2O2 => O2  (cell)

844. AN5918.2a
   2 H2O2 => O2  (cell)

845. AN9339.2a
   2 H2O2 => O2  (cell)

846. AN8553.2a
   2 H2O2 => O2  (cell)

847. AN7624.2
   MELI => GLAC + GLC  (cell)

848. AN1679.2e
   GLAC + NADPH <=> GALOL + NADP  (cell)

849. AN4829.2f
   GLAC + NADPH <=> GALOL + NADP  (cell)

850. AN5986.2d
   GLAC + NADPH <=> GALOL + NADP  (cell)

851. AN0423.2h
   GLAC + NADPH <=> GALOL + NADP  (cell)

852. AN7193.2e
   GLAC + NADPH <=> GALOL + NADP  (cell)

853. Pcm_Galactitol
   GALOLe <=> GALOL  (cell)

854. AN4957.2
   ATP + GLAC => ADP + GAL1P  (cell)

855. AN6182.2a
   GAL1P + UTP <=> PPi + UDPGAL  (cell)

856. AN4727.2
   UDPGAL <=> UDPG  (cell)

857. AN2951.2
   UDPGAL <=> UDPG  (cell)

858. AN3432.2b
   UDPGAL <=> UDPG  (cell)

859. AN9148.2
   PPi + UDPG <=> G1P + UTP  (cell)

860. AN2867.2b
   G6P <=> G1P  (cell)

861. AN6182.2b
   GAL1P + UDPG <=> G1P + UDPGAL  (cell)

862. AN0490.2b
   ATP + NH3 + UTP => ADP + CTP + PI  (cell)

863. AN8216.2a
   ATP + UDP <=> ADP + UTP  (cell)

864. AN3869.2d
   MVL + UTP => PMVL + UDP  (cell)

865. AN5523.2
   G6P + UDPG => TRE6P + UDP  (cell)

866. AN4262.2b
   TRE6P => PI + TRE  (cell)

867. AN5635.2
   TRE => 2 DGLC  (cell)

868. NON_ENZ_2
   DGLC <=> 0.333333 GLC + 0.66666 bDGLC  (cell)

869. AN3432.2a
   GLC <=> bDGLC  (cell)

870. AN1657.2
   GLC <=> bDGLC  (cell)

871. AN3184.2
   GLC <=> bDGLC  (cell)

872. AN8689.2b
   ATP + bDGLC => ADP + bDG6P  (cell)

873. AN2688.2b
   bDG6P => PI + bDGLC  (cell)

874. AN2638.2b
   ATP + bDGLC => ADP + bDG6P  (cell)

875. AN6037.2c
   G6P <=> bDG6P  (cell)

876. AN7459.2b
   ATP + bDGLC => ADP + bDG6P  (cell)

877. AN7459.2a
   ATP + GLC => ADP + G6P  (cell)

878. AN2688.2a
   G6P => GLC + PI  (cell)

879. AN2638.2a
   ATP + GLC => ADP + G6P  (cell)

880. AN2981.2
   G6P + NADP => D6PGL + NADPH  (cell)

881. AN0285.2
   D6PGL => D6PGC  (cell)

882. AN3954.2
   D6PGC + NADP => CO2 + NADPH + RL5P  (cell)

883. AN7588.2
   RL5P <=> XUL5P  (cell)

884. AN1735.2
   D6PGC + NADP => CO2 + NADPH + RL5P  (cell)

885. AN2493.2
   D6PGC => GLCNT + PI  (cell)

886. AN4516.2
   D6PGC => GLCNT + PI  (cell)

887. AN9186.2
   D6PGC => GLCNT + PI  (cell)

888. AN7142.2
   D6PGC => GLCNT + PI  (cell)

889. AN4055.2
   D6PGC => GLCNT + PI  (cell)

890. AN1414.2
   D6PGC => GLCNT + PI  (cell)

891. AN8639.2
   G6P + UDPG => TRE6P + UDP  (cell)

892. AN3441.2
   TRE6P => PI + TRE  (cell)

893. AN9340.2
   TRE => 2 DGLC  (cell)

894. Pcm_Trehalose
   TREe <=> TRE  (cell)

895. AN4262.2a
   G6P + UDPG => TRE6P + UDP  (cell)

896. AN7625.2
   G6P => MI1P  (cell)

897. AN1136.2
   MI1P => MYOI + PI  (cell)

898. AN8689.2a
   ATP + GLC => ADP + G6P  (cell)

899. AN3729.2
   UDPG => 13GLUCAN + UDP  (cell)

900. AN8846.2
   UDPG => 13GLUCAN + UDP  (cell)

901. AN8010.2
   UDPG => GLYCOGEN + UDP  (cell)

902. AN1015.2
   GLYCOGEN + PI => G1P  (cell)

903. AN2208.2
   GLAC + NAD <=> GALN14LAC + NADH  (cell)

904. AN7353.2
   GLAC + NAD <=> GALN14LAC + NADH  (cell)

905. AN3524.2
   GLAC + NAD <=> GALN14LAC + NADH  (cell)

906. AN9035.2
   MELI => GLAC + GLC  (cell)

907. AN7152.2
   MELI => GLAC + GLC  (cell)

908. AN8138.2
   MELI => GLAC + GLC  (cell)

909. AN5772.2
   MAN1P <=> MAN6P  (cell)

910. AN5586.2
   GTP + MAN1P => GDPMAN + PPi  (cell)

911. AN9064.2f
   IDOL + NAD => NADH + SOR  (cell)

912. AN3531.2
   NADH + SOR <=> NAD + SOT  (cell)

913. Pcm_D-Sorbitol
   SOTe <=> SOT  (cell)

914. AN7590.2d
   NADPH + SOR => NADP + SOT  (cell)

915. AN8113.2d
   NADPH + SOR => NADP + SOT  (cell)

916. AN8819.2d
   NADPH + SOR => NADP + SOT  (cell)

917. AN2666.2f
   IDOL + NAD => NADH + SOR  (cell)

918. AN8109.2
   IDOL + NAD => NADH + SOR  (cell)

919. AN2017.2b
   MLTe => 2 GLCe  (cell)

920. NON_ENZ_1
   DGLCe <=> 0.333333 GLCe + 0.66666 bDGLCe  (cell)

921. AN6923.2b
   GLCe => GLC  (cell)

922. AN7890.2
   O2e + bDGLCe <=> GLCN15LACe + H2O2e  (cell)

923. AN4006.2
   O2e + bDGLCe <=> GLCN15LACe + H2O2e  (cell)

924. AN8977.2a
   GLCN15LACe => GLCNTe  (cell)

925. AN7388.2b
   2 H2O2e => O2e  (cell)

926. Dcm_O2
   O2e => O2  (cell)

927. AN8637.2b
   2 H2O2e => O2e  (cell)

928. AN5918.2b
   2 H2O2e => O2e  (cell)

929. AN9339.2b
   2 H2O2e => O2e  (cell)

930. AN8553.2b
   2 H2O2e => O2e  (cell)

931. AN6923.2c
   bDGLCe => bDGLC  (cell)

932. AN4843.2b
   MLTe => 2 GLCe  (cell)

933. AN3516.2b
   MLTe => 2 GLCe  (cell)

934. AN7345.2b
   MLTe => 2 GLCe  (cell)

935. AN0941.2b
   MLTe => 2 GLCe  (cell)

936. AN8953.2b
   MLTe => 2 GLCe  (cell)

937. AN0756.2b
   LACTe => GLACe + GLCe  (cell)

938. AN6923.2a
   GLACe => GLAC  (cell)

939. AN0980.2b
   LACTe => GLACe + GLCe  (cell)

940. AN3201.2b
   LACTe => GLACe + GLCe  (cell)

941. AN2463.2b
   LACTe => GLACe + GLCe  (cell)

942. AN7459.2e
   ATP + GLCN => ADP + GA6P  (cell)

943. AN2638.2e
   ATP + GLCN => ADP + GA6P  (cell)

944. AN8689.2e
   ATP + GLCN => ADP + GA6P  (cell)

945. AN3402.2a
   STARe => GLCe  (cell)

946. AN2018.2a
   STARe => GLCe  (cell)

947. AN3402.2b
   GLYCOGENe => GLCe  (cell)

948. AN2018.2b
   GLYCOGENe => GLCe  (cell)

949. AN2314.2
   AMYLSe => AMYLPe  (cell)

950. AN0494.2a
   CELLUe => CELLOBe + CELLOTe + DGLCe  (cell)

951. AN3418.2b
   CELLOBe => 13GLUCANe  (cell)

952. AN1155.2
   13GLUCANe => GLCe  (cell)

953. AN4052.2
   13GLUCANe => GLCe  (cell)

954. AN0550.2
   13GLUCANe => GLCe  (cell)

955. AN8480.2
   13GLUCANe => GLCe  (cell)

956. AN7533.2
   13GLUCANe => GLCe  (cell)

957. AN4825.2
   13GLUCANe => GLCe  (cell)

958. AN0779.2
   13GLUCANe => GLCe  (cell)

959. AN4852.2
   13GLUCANe => GLCe  (cell)

960. AN5214.2b
   CELLOBe => 13GLUCANe  (cell)

961. AN1285.2b
   CELLOBe => 13GLUCANe  (cell)

962. AN0494.2c
   CELLOBe => 13GLUCANe  (cell)

963. AN0452.2b
   CELLOBe => 13GLUCANe  (cell)

964. Dcm_D-Glucose
   DGLCe => DGLC  (cell)

965. Pcm_D-Glucosea
   DGLCe => DGLC  (cell)

966. Pcm_D-Glucoseb
   DGLCe => DGLC  (cell)

967. AN5176.2
   CELLUe => CELLOBe + CELLOTe + DGLCe  (cell)

968. AN5282.2
   CELLUe => CELLOBe + CELLOTe + DGLCe  (cell)

969. AN1273.2
   CELLUe => CELLOBe + CELLOTe + DGLCe  (cell)

970. AN3418.2a
   CELLUe => 13GLUCANe  (cell)

971. AN5214.2a
   CELLUe => 13GLUCANe  (cell)

972. AN1285.2a
   CELLUe => 13GLUCANe  (cell)

973. AN0494.2b
   CELLUe => 13GLUCANe  (cell)

974. AN0452.2a
   CELLUe => 13GLUCANe  (cell)

975. AN0787.2a
   MANNANe => MANe  (cell)

976. AN6923.2e
   MANe => MAN  (cell)

977. AN7459.2c
   ATP + MAN => ADP + MAN6P  (cell)

978. AN2638.2c
   ATP + MAN => ADP + MAN6P  (cell)

979. AN8689.2c
   ATP + MAN => ADP + MAN6P  (cell)

980. AN3733.2a
   MANNANe => MANe  (cell)

981. AN5748.2
   MANNANe => MANe  (cell)

982. AN0551.2
   MANNANe => MANe  (cell)

983. AN2936.2
   MANNANe => MANe  (cell)

984. AN3566.2
   MANNANe => MANe  (cell)

985. AN0787.2b
   MANNANe => MANe  (cell)

986. AN3733.2b
   MANNANe => MANe  (cell)

987. AN4372.2
   PECTATEe => GALUNTe  (cell)

988. Pcm_D-Galacturonate
   GALUNTe => GALUNT  (cell)

989. AN1571.2
   ARABINe => LARABe  (cell)

990. Pcm_L-Arabinose
   LARABe => LARAB  (cell)

991. AN2541.2
   ARABINe => LARABe  (cell)

992. AN9520.2
   ARABINe => LARABe  (cell)

993. AN2632.2
   ARABINe => LARABe  (cell)

994. AN2534.2
   ARABINe => LARABe  (cell)

995. AN8007.2
   ARABINe => LARABe  (cell)

996. AN2359.2
   XYLANe => XYLe  (cell)

997. Pcm_D-Xylose
   XYLe => XYL  (cell)

998. AN8401.2
   XYLANe => XYLe  (cell)

999. AN3613.2
   XYLANe => XYLe  (cell)

1000. AN9365.2
   XYLANe => XYLe  (cell)

1001. AN1818.2
   XYLANe => XYLe  (cell)

1002. AN7401.2
   XYLANe => XYLe  (cell)

1003. AN2968.2a
   PPi => 2 PI  (cell)

1004. AN0395.2a
   PPi => 2 PI  (cell)

1005. AN5457.2a
   NADPH + O2 => H2O2 + NADP  (cell)

1006. AN8231.2
   SAM <=> CO2 + DSAM  (cell)

1007. AN8777.2a
   GBAD => GBAT + NH3  (cell)

1008. AN6519.2a
   GBAD => GBAT + NH3  (cell)

1009. AN3957.2a
   GBAD => GBAT + NH3  (cell)

1010. AN9400.2
   GBAD => GBAT + NH3  (cell)

1011. AN4769.2
   ATP + SLF => APS + PPi  (cell)

1012. AN1194.2
   APS + ATP => ADP + PAPS  (cell)

1013. AN3830.2
   THRm => NH3m + OBUTm  (cell)

1014. Dmm_NH3
   NH3 <=> NH3m  (cell)

1015. AN4217.2b
   THRm => NH3m + OBUTm  (cell)

1016. AN2525.2
   THRm => NH3m + OBUTm  (cell)

1017. AN5886.2a
   CBHCAP <=> IPPMAL  (cell)

1018. AN5886.2b
   PPMAL <=> IPPMAL  (cell)

1019. AN0912.2
   IPPMAL + NAD => CO2 + NADH + OICAP  (cell)

1020. AN2793.2
   IPPMAL + NAD => CO2 + NADH + OICAP  (cell)

1021. AN6639.2
   HCITm <=> HACNm  (cell)

1022. AN6521.2
   HICITm <=> HACNm  (cell)

1023. AN1263.2
   SAH => ADN + HCYS  (cell)

1024. AN0720.2
   CALH + SAM => DPTH + SAH  (cell)

1025. AN8777.2b
   PAD => NH3 + PAC  (cell)

1026. AN6519.2b
   PAD => NH3 + PAC  (cell)

1027. AN3957.2b
   PAD => NH3 + PAC  (cell)

1028. AN2829.2a
   PAD => NH3 + PAC  (cell)

1029. AN8777.2c
   IAD => IAC + NH3  (cell)

1030. AN6519.2c
   IAD => IAC + NH3  (cell)

1031. AN3957.2c
   IAD => IAC + NH3  (cell)

1032. AN2829.2b
   IAD => IAC + NH3  (cell)

1033. AN7387.2b
   NADPH + PHC => HPRO + NADP  (cell)

1034. AN7387.2c
   NADH + PHC => HPRO + NAD  (cell)

1035. AN3656.2a
   APROP => ALA + NH3  (cell)

1036. AN5486.2
   ACYBUT => GLU + NH3  (cell)

1037. AN3839.2
   GLP + TCOA => COA + TGLP  (cell)

1038. AN3913.2
   ATP => PPi + cAMP  (cell)

1039. AN0829.2
   cAMP => AMP  (cell)

1040. AN2740.2a
   cAMP => AMP  (cell)

1041. AN8872.2a
   AMP => IMP + NH3  (cell)

1042. AN2740.2b
   cdAMP => dAMP  (cell)

1043. AN5939.2c
   dAMP => DA + PI  (cell)

1044. AN6078.2b
   DA => DIN + NH3  (cell)

1045. AN5336.2c
   dAMP => DA + PI  (cell)

1046. AN5655.2c
   dAMP => DA + PI  (cell)

1047. AN2740.2c
   cIMP => IMP  (cell)

1048. AN2740.2d
   cGMP => GMP  (cell)

1049. AN2740.2e
   cCMP => CMP  (cell)

1050. AN4603.2
   ATN <=> ATT  (cell)

1051. AN5122.2a
   AMP + ATP <=> 2 ADP  (cell)

1052. AN5122.2b
   AMP + GTP <=> ADP + GDP  (cell)

1053. AN8216.2h
   ATP + GDP <=> ADP + GTP  (cell)

1054. AN4389.2
   CMP => CYTS + R5P  (cell)

1055. AN4228.2
   CYTS => NH3 + URA  (cell)

1056. AN5939.2d
   dGMP => DG + PI  (cell)

1057. AN5336.2d
   dGMP => DG + PI  (cell)

1058. AN5655.2d
   dGMP => DG + PI  (cell)

1059. AN5939.2e
   dCMP => DC + PI  (cell)

1060. AN8571.2b
   DC => DU + NH3  (cell)

1061. AN5336.2e
   dCMP => DC + PI  (cell)

1062. AN5655.2e
   dCMP => DC + PI  (cell)

1063. AN5939.2f
   CMP => CYTD + PI  (cell)

1064. AN7502.2b
   CYTD + GTP => CMP + GDP  (cell)

1065. AN8571.2a
   CYTD => NH3 + URI  (cell)

1066. AN5336.2f
   CMP => CYTD + PI  (cell)

1067. AN5655.2f
   CMP => CYTD + PI  (cell)

1068. AN5939.2g
   AMP => ADN + PI  (cell)

1069. AN5336.2g
   AMP => ADN + PI  (cell)

1070. AN5655.2g
   AMP => ADN + PI  (cell)

1071. AN6189.2a
   GTP => GSN + 3 PI  (cell)

1072. AN8872.2b
   AMP => AD + R5P  (cell)

1073. AN8280.2
   ATP + COA + LCCA <=> ACOA + AMP + PPi  (cell)

1074. AN6014.2
   ATP + COA + LCCA <=> ACOA + AMP + PPi  (cell)

1075. AN0649.2
   ATP + COA + LCCA <=> ACOA + AMP + PPi  (cell)

1076. AN7111.2
   HACOA + NAD <=> NADH + OACOA  (cell)

1077. AN9041.2
   HACOA + NAD <=> NADH + OACOA  (cell)

1078. AN4934.2
   HACOA + NAD <=> NADH + OACOA  (cell)

1079. AN5646.2
   COA + OACOA => ACCOA + ACOA  (cell)

1080. AN1050.2
   COA + OACOA => ACCOA + ACOA  (cell)

1081. AN5698.2a
   COA + OACOA => ACCOA + ACOA  (cell)

1082. AN7489.2
   ACACPm + MALACPm => 3OACPm + ACPm + CO2m  (cell)

1083. AN9408.2b
   3HPACP <=> 2HDACP  (cell)

1084. AN7873.2b
   3HPACP <=> 2HDACP  (cell)

1085. AN3381.2b
   3HPACP <=> 2HDACP  (cell)

1086. AN9408.2c
   AACP + NAD <=> 23DAACP + NADH  (cell)

1087. AN7873.2c
   AACP + NAD <=> 23DAACP + NADH  (cell)

1088. AN3381.2c
   AACP + NAD <=> 23DAACP + NADH  (cell)

1089. AN0929.2
   ATP + CHO => ADP + PCHO  (cell)

1090. AN1141.2
   ATP + ETHM => ADP + PETHM  (cell)

1091. AN2124.2b
   DGPP => PA + PI  (cell)

1092. AN1671.2b
   DGPP => PA + PI  (cell)

1093. AN3817.2
   COA + MVL + 2 NADP <=> H3MCOA + 2 NADPH  (cell)

1094. AN1593.2
   COA + MVL + 2 NADP <=> H3MCOA + 2 NADPH  (cell)

1095. AN3869.2a
   ATP + MVL => ADP + PMVL  (cell)

1096. AN3869.2c
   GTP + MVL => GDP + PMVL  (cell)

1097. AN3656.2b
   ACNL => INAC + NH3  (cell)

1098. m_ATP
   ATP => ADP + PI  (cell)

1099. Dcm_CO2
   CO2e <=> CO2  (cell)

1100. Dcm_H2O
   <=>

1101. Dcm_Ethanol
   ETHe <=> ETH  (cell)

1102. Dmm_Ethanol
   ETH => ETHm  (cell) Closed in the default model.

1103. Dcm_Methanol
   METHOLe <=> METHOL  (cell)

1104. AN3741.2d
   METHOL + NAD <=> FALD + NADH  (cell)

1105. AN2286.2a
   METHOL + NAD <=> FALD + NADH  (cell)

1106. AN8979.2a
   METHOL + NAD <=> FALD + NADH  (cell)

1107. AN7632.2a
   METHOL + NAD <=> FALD + NADH  (cell)

1108. Dcm_L-Lactate
   LLACe <=> LLAC  (cell)

1109. AN5842.2
   LLAC + NAD => NADH + PYR  (cell)

1110. AN6499.2a
   LLAC + NAD => NADH + PYR  (cell)

1111. AN5031.2a
   LLAC + NAD => NADH + PYR  (cell)

1112. Dmm_H2O
   <=>

1113. Dmm_O2
   O2 <=> O2m  (cell)

1114. Dgm_H2O
   <=>

1115. Dgm_O2
   O2g <=> O2  (cell)

1116. Pcm_H3PO4
   PIe => PI  (cell)

1117. Pcm_H2SO3
   H2SO3e => H2SO3  (cell)

1118. AN1181.2
   NH3e => NH3  (cell)

1119. AN7463.2
   NH3e => NH3  (cell)

1120. AN1008.2
   HNO3e => HNO3  (cell)

1121. AN1006.2
   HNO3 + NADPH => HNO2 + NADP  (cell)

1122. AN1007.2a
   HNO2 + 3 NADPH => 3 NADP + NH4OH  (cell)

1123. NON_ENZ_6
   NH4OH <=> NH3  (cell)

1124. AN1007.2b
   HNO2 + 3 NADPH => 3 NADP + NH4OH  (cell)

1125. AN0399.2
   HNO3e => HNO3  (cell)

1126. Pcm_Lactose
   LACTe => LACT  (cell)

1127. AN0756.2a
   LACT => GLAC + GLC  (cell)

1128. AN0980.2a
   LACT => GLAC + GLC  (cell)

1129. AN3201.2a
   LACT => GLAC + GLC  (cell)

1130. AN2463.2a
   LACT => GLAC + GLC  (cell)

1131. Pcm_Maltose
   MLTe => MLT  (cell)

1132. AN2017.2a
   MLT => 2 GLC  (cell)

1133. AN4843.2a
   MLT => 2 GLC  (cell)

1134. AN3516.2a
   MLT => 2 GLC  (cell)

1135. AN7345.2a
   MLT => 2 GLC  (cell)

1136. AN0941.2a
   MLT => 2 GLC  (cell)

1137. AN8953.2a
   MLT => 2 GLC  (cell)

1138. AN6923.2d
   FRUe => FRU  (cell)

1139. AN6923.2f
   SORe => SOR  (cell)

1140. Pcm_D-Arabinose
   ARABe => ARAB  (cell)

1141. AN5563.2d
   ARAB + NAD => ARABLAC + NADH  (cell)

1142. AN5986.2b
   ARAB + NAD => ARABLAC + NADH  (cell)

1143. AN5563.2e
   ARAB + NADP => ARABLAC + NADPH  (cell)

1144. AN5986.2c
   ARAB + NADP => ARABLAC + NADPH  (cell)

1145. Pcm_D-Ribose
   RIBe => RIB  (cell)

1146. Pcm_D-Ribulose
   RLe => RL  (cell)

1147. AN6985.2
   ATP + RL => ADP + RL5P  (cell)

1148. AN1568.2
   ATP + RL => ADP + RL5P  (cell)

1149. Pcm_D-Xylulose
   XULe => XUL  (cell)

1150. AN9064.2b
   NADPH + XUL => NADP + XOL  (cell)

1151. AN0423.2d
   NADPH + XUL => NADP + XOL  (cell)

1152. AN2666.2b
   NADPH + XUL => NADP + XOL  (cell)

1153. AN9064.2d
   NADPH + XUL <=> AOL + NADP  (cell)

1154. AN0423.2f
   NADPH + XUL <=> AOL + NADP  (cell)

1155. AN2666.2d
   NADPH + XUL <=> AOL + NADP  (cell)

1156. AN7590.2b
   AOL + NADP <=> NADPH + XUL  (cell)

1157. AN8113.2b
   AOL + NADP <=> NADPH + XUL  (cell)

1158. AN8819.2b
   AOL + NADP <=> NADPH + XUL  (cell)

1159. AN8790.2
   ATP + XUL => ADP + XUL5P  (cell)

1160. Pcm_D-Arabitol
   AOLe <=> AOL  (cell)

1161. Pcm_L-Xylulose
   LXULe => LXUL  (cell)

1162. Pcm_D-Erythrose
   Ee => E  (cell)

1163. AN5563.2c
   E + NADPH <=> EOL + NADP  (cell)

1164. AN1679.2c
   E + NADPH <=> EOL + NADP  (cell)

1165. AN4829.2d
   E + NADPH <=> EOL + NADP  (cell)

1166. AN7193.2c
   E + NADPH <=> EOL + NADP  (cell)

1167. AN1679.2d
   E + NADPH <=> EOL + NADP  (cell)

1168. AN4829.2e
   E + NADPH <=> EOL + NADP  (cell)

1169. AN5986.2a
   E + NADPH <=> EOL + NADP  (cell)

1170. AN0423.2b
   E + NADPH <=> EOL + NADP  (cell)

1171. AN7193.2d
   E + NADPH <=> EOL + NADP  (cell)

1172. Pcm_Erythritol
   EOLe <=> EOL  (cell)

1173. Pcm_Itaconate
   ITC => ITCe  (cell)

1174. Pcm_D-Galactonate
   GALNTe <=> GALNT  (cell)

1175. AN7358.2
   GALNT <=> 2D3DGALT  (cell)

1176. AN5138.2
   GALNT <=> 2D3DGALT  (cell)

1177. Pcm_Tartrate
   TARe <=> TAR  (cell)

1178. AN4003.2
   NAD + TAR <=> NADH + OXGLY  (cell)

1179. AN4822.2
   NAD + TAR <=> NADH + OXGLY  (cell)

1180. Pcm_Propanoate
   PROPe <=> PROP  (cell)

1181. AN5626.2a
   ATP + COA + PROP => AMP + PPi + PROPCOA  (cell)

1182. AN5833.2a
   ATP + COA + PROP => AMP + PPi + PROPCOA  (cell)

1183. Pcm_Glycine
   GLYe => GLY  (cell)

1184. Pcm_L-Alanine
   ALAe => ALA  (cell)

1185. Pcm_L-Arginine
   ARGe => ARG  (cell)

1186. Pcm_L-Asparagine
   ASNe => ASN  (cell)

1187. Pcm_L-Aspartate
   ASPe => ASP  (cell)

1188. Pcm_L-Cysteine
   CYSe => CYS  (cell)

1189. Pcm_L-Glutamate
   GLUe => GLU  (cell)

1190. Pcm_L-Glutamine
   GLNe => GLN  (cell)

1191. Pcm_L-Histidine
   HISe => HIS  (cell)

1192. Pcm_L-Isoleucine
   ILEe => ILE  (cell)

1193. Pcm_L-Leucine
   LEUe => LEU  (cell)

1194. Pcm_L-Lysine
   LYSe => LYS  (cell)

1195. Pcm_L-Methionine
   METe => MET  (cell)

1196. Pcm_L-Phenylalanine
   PHEe => PHE  (cell)

1197. Pcm_L-Proline
   PROe => PRO  (cell)

1198. Pcm_L-Serine
   SERe => SER  (cell)

1199. Pcm_L-Threonine
   THRe => THR  (cell)

1200. Pcm_L-Tryptophan
   TRPe => TRP  (cell)

1201. Pcm_L-Tyrosine
   TYRe => TYR  (cell)

1202. Pcm_L-Valine
   VALe => VAL  (cell)

1203. Pcm_Phenylacetate
   PHACALe => PHACAL  (cell)

1204. AN5122.2c
   AMP + ITP <=> ADP + IDP  (cell)

1205. AN8216.2i
   ATP + IDP <=> ADP + ITP  (cell)